Jchain (MGI:MGI:96493)
GO-CAM causal activity model. Organism: Mus musculus.

Annotated activities:
- Jchain has antigen binding [sequence similarity: PMID 3079912]
- Jchain acts causally upstream of or within humoral immune response [sequence similarity: PMID 3079912]